Schematic overview of the proposed 1-butanol degradation pathway in A
Aadh2p: an Arxula adeninivorans alcohol dehydrogenase involved in the first step of the 1-butanol degradation pathway. Marion Rauter, et al. Microb Cell Fact. 2016;15:175. PMC5062937, F1

Schematic overview of the proposed 1-butanol degradation pathway in A. adeninivorans. The SBGN style metabolic network depicts reversible (double headed arrow) and irreversible (single headed arrow) reactions catalyzed by the corresponding enzymes (rectangular square). Metabolites or enzymes occurring multiple times in the metabolic network are decorated with a clone marker [e.g. NAD(P)+]. A strategy for 1-butanol production in A. adeninivorans is shown in red (produced using VANTED [, ])

Text mining of the figure suggests these Homo sapiens genes: MFAP1
